Target: CLEC4A
Organism: Homo sapiens
Identifier: Q9UMR7
Protein name: C-type lectin domain family 4 member A

Regulation collected from pathway and interaction resources:
1. PSG7 (Pregnancy-specific beta-1-glycoprotein 7) acts on CLEC4A [Cellinker, Wojtowicz2020; PMID 32822567]
2. SDK2 (Protein sidekick-2) acts on CLEC4A [Cellinker, Wojtowicz2020; PMID 32822567]
3. FOXP3 (Forkhead box protein P3) regulates transcription of CLEC4A [HTRIdb; PMID 20554955]

Intercellular roles and location: adhesion, cell adhesion, extracellular, intracellular, plasma membrane, receptor, transmembrane, transmembrane predicted